[3H]N-methylspiperone
Type: synthetic organic

Targets:
- 5-HT2A receptor [Htr2a] (antagonist; pKd 9.1; rat; PMID 11040033)
- D2 receptor [Drd2] (antagonist; pKi 10.7; rat; PMID 10617689)
- D4 receptor [Drd4] (antagonist; pKi 9.5; rat; PMID 10617689)